MetaCyc pathway: bisucaberin biosynthesis

6 reactions in ModelSEED biochemistry, ordered through shared intermediates.

1. rxn00322 | L-lysine carboxy-lyase (cadaverine-forming) | L-Lysine + H+ => CO2 + Cadaverine | EC 4.1.1.18
2. rxn21294 | RXN-10995.c | O2 + H+ + Cadaverine => H2O + 1-amino-5-hydroxyaminopentane
3. rxn21295 | RXN-10996.c | Succinyl-CoA + 1-amino-5-hydroxyaminopentane <=> CoA + 3-[(5-aminopentyl)hydroxycarbamoyl] propanoate
4. rxn21314 | RXN-11014.c | ATP + 2 3-[(5-aminopentyl)hydroxycarbamoyl] propanoate <=> PPi + AMP + H+ + pre-bisucaberin | dG'0 -8.6 +/- 0.5 kcal/mol (eQuilibrator)
5. rxn21313 | RXN-11013.c | ATP + pre-bisucaberin => PPi + AMP + H+ + bisucaberin
6. rxn46965 | unnamed reaction | O2 + Cadaverine + Donor-H2 <=> H2O + H+ + Acceptor + 1-amino-5-hydroxyaminopentane

Classes: Siderophore Biosynthesis; Secondary Metabolite Biosynthesis

Contains: L-lysine degradation I